ETH-NAD-imine adduct (cpd32509) in ModelSEED biochemistry

formula C29H34N9O14P2, charge -1, mass 794.587; SMILES CCc1cc(C(=N)c2cc[n+]([C@@H]3O[C@H](COP(=O)([O-])OP(=O)([O-])OC[C@H]4O[C@@H](n5cnc6c(N)ncnc65)[C@H](O)[C@@H]4O)[C@@H](O)[C@H]3O)cc2C(N)=O)ccn1; InChIKey NLTLAIGHVDTDHW-QEFSYXKZSA-M

MetaCyc CPD-19992

Formed in:
- NH3 + ETH-NAD adduct => H2O + H+ + ETH-NAD-imine adduct (rxn45132)
- NAD + 2-ethyl-4-amidopyridine => H2O + ETH-NAD-imine adduct (rxn48273)